Pathway figure: Molecular mechanisms by which KMT2C mutations promote breast cancer progression
Paper: Targeting lysine methyltransferase 2C deficiency: New frontiers in breast cancer therapy and prognosis. Shuangmei Tong, et al. Clin Transl Med. 2026 Feb;16(2). PMC12894782, F3
Candidate Homo sapiens genes, from OCR of the figure and alias matching: MTOR, MMP3, KDM6A, EED, EZH2

Caption: Molecular mechanisms by which KMT2C mutations promote breast cancer progression. (1) KMT2C mutations induce tamoxifen resistance by activating the PI3K/AKT/mTOR signalling pathway. The flavonoid luteolin upregulates KMT2C expression, restoring tumour cell sensitivity to tamoxifen. (2) KMT2C mutations activate the MAPK/ERK pathway, promoting a hybrid epithelial–mesenchymal transition (EMT) phenotype that accelerates tumour progression and enhances sensitivity to BET inhibitors and lapatinib. (3) KMT2C mutations upregulate IFNγ signalling, thereby enhancing MET pathway activity and facilitating distant metastatic colonisation. (4) KMT2C mutations impair mitochondrial function, increasing reactive oxygen species (ROS) levels and further driving tumour progression. (5) KMT2C mutations promote multi‐organ metastasis via the KDM6A–MMP3 axis, which can be reversed by the KDM6A inhibitor GSK‐J4. (6) KMT2C mutations induce global epigenetic imbalance, which can be partially restored by EZH2 inhibitors
